Automatic matches of the figure's words to Homo sapiens gene names (unchecked): PTH, DKK3, CCL3, MSC
Automatic matches of the figure's words to Mus musculus gene names (unchecked): Pth, Ccl3, Msc

Caption: Selected important players of osteoblast differentiation. Promoting factors (green square) include: BMP: bone morphogenic proteins of the TGF-β superfamily, a large (>20) group of anabolic proteins secreted by different cells to ensure development of bone, cartilage and tendons mainly via the Runx2 axis. TGF-β: transforming growth factor β1−3, contained in bone cartilage tissue in large amounts. Regulates osteoblast differentiation and development similar to BMPs, with additional anti-inflammatory properties. IGF: insulin like growth factor, mainly promotes osteoblast activity, but also has positive effect on differentiation. FGF: fibroblast growth factor, stimulates OB differentiation in a manner similar to BMP signaling (Runx2 pathway). IL-11: is directly induced by mechanical strain in bone and PTH signaling and downregulates effects of Wnt inhibitors like Dkk-1/2. IL-17A: effects depend on targeted cell type. MSC differentiation is supported, but calvarial preosteoblasts receive negative effects. PTH: parathyroid hormone, only stimulates OB differentiation through Runx2 if elevation of PTH is intermittent, continuously elevated levels result in bone resorption. Vitamin D: complexes Runx2 and other cofactors to upregulate osteoblast specific genes. Mechanical stimulation promotes bone growth and OB activity according to Wolff's law: bone structure forms according to applied force. Inhibiting factors (orange square): TNFα: supposedly hampers with differentiation through inhibition of IGF-1, BMP-2/6 and possibly guiding SSCs to lineages other than osteoblasts. Dkk: the Dickkopf ligand family are potent inhibitors of the Wnt pathway, thus inhibiting development. HDCAs: histone deacetylases, prominently HDCA3-7 inhibit Runx2-DNA interaction, interfere in gene translation. CCL-3: also known as macrophage inflammatory protein 1-α (MIP-1-α) promotes inflammation and osteoclast activation. Additionally, it blocks the Runx2 pathway in OBs. Notch: effects of Notch on OBs are not fully clarified, although findings constitute a hampering function by Runx2 inhibition. Immobilization: absence of mechanical strain results in OB inhibition by non-triggering of Wolff's law.
Paper: Osteoimmunology: A Current Update of the Interplay Between Bone and the Immune System. Christian Guder, et al. Front Immunol. 2020;11:58. PMC7004969, F1
Pathway figure: Selected important players of osteoblast differentiation
